MNXR133374: aldehyde dehydrogenase [NAD(P)+]

Reaction: decanoate (MNXM1043) + 2 H(+) (MNXM1) + NADPH (MNXM738702) = NADP(+) (MNXM5) + decanal (MNXM7260) + H2O (WATER)
Mass and charge balanced.
Compounds:
- decanoate (MNXM1043; chebi:27689), C10H19O2, charge -1, SMILES CCCCCCCCCC(=O)[O-]
- H(+) (MNXM1; mnx:PROTON), H, charge 1, SMILES [H+]
- NADPH (MNXM738702; chebi:57783), C21H26N7O17P3, charge -4, SMILES NC(=O)C1=CN([C@@H]2O[C@H](COP(=O)([O-])OP(=O)([O-])OC[C@H]3O[C@@H](N4C=NC5=C4N=CN=C5N)[C@H](OP(=O)([O-])[O-])[C@@H]3O)[C@@H](O)[C@H]2O)C=CC1
- NADP(+) (MNXM5; chebi:58349), C21H25N7O17P3, charge -3, SMILES NC(=O)C1=CC=C[N+]([C@@H]2O[C@H](COP(=O)([O-])OP(=O)([O-])OC[C@H]3O[C@@H](N4C=NC5=C4N=CN=C5N)[C@H](OP(=O)([O-])[O-])[C@@H]3O)[C@@H](O)[C@H]2O)=C1
- decanal (MNXM7260; chebi:31457), C10H20O, charge 0, SMILES CCCCCCCCCC=O
- H2O (WATER; mnx:WATER), H2O, charge 0, SMILES [H]O[H]
EC numbers: 1.2.1.5 (aldehyde dehydrogenase [NAD(P)(+)])

The same reaction in each source database:
- SABIO-RK 7329: H2O + NADP+ + Decanal = H+ + NADPH + Decanoate
- ModelSEED rxn36505 (aldehyde dehydrogenase [NAD(P)+]; ALDEHYDE-DEHYDROGENASE-NADORNOP+-RXN.c.metaexp.CPD-3617_CPD-8490_NADP_NADPH; ALDH; aldehyde:NAD(P)+ oxidoreductase): H2O + NADP + Decanal = NADPH + 2 H+ + Decanoate
